Relations of Homo sapiens L-phenylalanine zwitterion in HumanCyc, through Pathway Commons
These relations were computed from reaction records, so a cited paper may support only one of the underlying steps.

L-phenylalanine zwitterion is produced from (3S)-3-Azaniumyl-4-[[(1S)-1-carboxylato-2-phenylethyl]amino]-4-oxobutanoate; L-glutamine zwitterion; keto-phenylpyruvate.
L-phenylalanine zwitterion is used to produce ammonia [PMID 17356132]; hydrogen peroxide [PMID 17356132]; keto-phenylpyruvate [PMID 17356132].